RHEA:24272: Mg-protoporphyrin IX 13-monomethyl ester + NADPH + O2 + H(+) = Mg-13(1)-hydroxyprotoporphyrin 13-monomethyl ester + NADP(+) + H2O

Left side:
- Mg-protoporphyrin IX 13-monomethyl ester [magnesium protoporphyrin 13-monomethyl ester(1−)]: CHEBI:60491; formula C35H33MgN4O4, charge -1; SMILES C=CC1=C(C)C2=[N+]3C1=Cc1c(C)c(CCC(=O)OC)c4n1[Mg-2]31n3c(c(C)c(C=C)c3=C2)=CC2=[N+]1C(=C4)C(CCC(=O)[O-])=C2C
- NADPH [NADPH(4−)]: CHEBI:57783; formula C21H26N7O17P3, charge -4; SMILES NC(=O)C1=CN([C@@H]2O[C@H](COP(=O)([O-])OP(=O)([O-])OC[C@H]3O[C@@H](n4cnc5c(N)ncnc54)[C@H](OP(=O)([O-])[O-])[C@@H]3O)[C@@H](O)[C@H]2O)C=CC1
- O2 [dioxygen]: CHEBI:15379; formula O2, charge 0; SMILES O=O
- H(+) [hydron]: CHEBI:15378; formula H, charge 1; SMILES [H+]
Right side:
- Mg-13(1)-hydroxyprotoporphyrin 13-monomethyl ester [magnesium 131-hydroxyprotoporphyrin 13-monomethyl ester(1−)]: CHEBI:60489; formula C35H33MgN4O5, charge -1; SMILES C=CC1=C(C)C2=[N+]3C1=Cc1c(C)c(C(O)CC(=O)OC)c4n1[Mg-2]31n3c(c(C)c(C=C)c3=C2)=CC2=[N+]1C(=C4)C(CCC(=O)[O-])=C2C
- NADP(+) [NADP(3−)]: CHEBI:58349; formula C21H25N7O17P3, charge -3; SMILES NC(=O)c1ccc[n+]([C@@H]2O[C@H](COP(=O)([O-])OP(=O)([O-])OC[C@H]3O[C@@H](n4cnc5c(N)ncnc54)[C@H](OP(=O)([O-])[O-])[C@@H]3O)[C@@H](O)[C@H]2O)c1
- H2O [water]: CHEBI:15377; formula H2O, charge 0; SMILES O
Reaction SMILES (left to right): C=CC1=C(C)/C2=C/C3=[N+]4C(=CC5=C(CCC(=O)OC)C(C)=C6/C=C7/C(C=C)=C(C)C8=[N+]7[Mg-2]4(N56)N2/C1=C\8)C(CCC(=O)[O-])=C3C.NC(=O)C1=CN([C@@H]2O[C@H](COP(=O)([O-])OP(=O)([O-])OC[C@H]3O[C@@H](N4C=NC5=C4N=CN=C5N)[C@H](OP(=O)([O-])[O-])[C@@H]3O)[C@@H](O)[C@H]2O)C=CC1.O=O.[H+]>>C=CC1=C(C)/C2=C/C3=[N+]4C(=CC5=C(C(O)CC(=O)OC)C(C)=C6/C=C7/C(C=C)=C(C)C8=[N+]7[Mg-2]4(N56)N2/C1=C\8)C(CCC(=O)[O-])=C3C.NC(=O)C1=CC=C[N+]([C@@H]2O[C@H](COP(=O)([O-])OP(=O)([O-])OC[C@H]3O[C@@H](N4C=NC5=C4N=CN=C5N)[C@H](OP(=O)([O-])[O-])[C@@H]3O)[C@@H](O)[C@H]2O)=C1.[H]O[H]
Status: approved, chemically balanced.
Cross-references: MetaCyc RXN-5282; KEGG R06265
Comment: RHEA:24272 part of RHEA:33235

Literature: PMID:12226378
